Circulating Metabolomic Analysis following Cecal Ligation and Puncture in Young and Aged Mice Reveals Age-Associated Temporal Shifts in Nicotinamide and Histidine/Histamine Metabolic Pathways
Circulating Metabolomic Analysis following Cecal Ligation and Puncture in Young and Aged Mice Reveals Age-Associated Temporal Shifts in Nicotinamide and Histidine/Histamine Metabolic Pathways. Anthony Cyr, et al. Oxid Med Cell Longev. 2021;2021:5534241. PMC8433009, F6

Detailed view of the nicotinate-nicotinamide metabolic pathway. Schematic representation of the nicotinate-nicotinamide pathway organized according to KEGG pathway diagrams, with individual values plotted for each of the four experimental groups (young sham, young CLP, aged sham, and aged CLP). As previously, data was graphed for all available metabolites in the pathway, and undetected metabolites were left as labeled boxes. Statistical testing was accomplished using two-way ANOVA, and significance in this analysis was denoted in the right lower corner of each metabolite graph using G (group), T (timepoint), or I (interaction). Post hoc multiple comparisons testing was done to evaluate the differences between both aged CLP and aged sham as well as aged CLP and young CLP, as described in the methods.
